Reaction: (R)-reticuline (MNXM1699) + H(+) (MNXM1) + O2 (MNXM735438) + NADPH (MNXM738702) = salutaridine (MNXM2280) + NADP(+) (MNXM5) + 2 H2O (WATER)
Mass and charge balanced.
Compounds:
- (R)-reticuline (MNXM1699; chebi:58144), C19H24NO4, charge 1, SMILES COC1=CC2=C(C=C1O)[C@@H](CC1=CC(O)=C(OC)C=C1)[NH+](C)CC2
- H(+) (MNXM1; mnx:PROTON), H, charge 1, SMILES [H+]
- O2 (MNXM735438; chebi:15379), O2, charge 0, SMILES O=O
- NADPH (MNXM738702; chebi:57783), C21H26N7O17P3, charge -4, SMILES NC(=O)C1=CN([C@@H]2O[C@H](COP(=O)([O-])OP(=O)([O-])OC[C@H]3O[C@@H](N4C=NC5=C4N=CN=C5N)[C@H](OP(=O)([O-])[O-])[C@@H]3O)[C@@H](O)[C@H]2O)C=CC1
- salutaridine (MNXM2280; metacycM:SALUTARIDINE), C19H22NO4, charge 1, SMILES COC1=C[C@]23CC[NH+](C)[C@H](CC4=C2C(O)=C(OC)C=C4)C3=CC1=O
- NADP(+) (MNXM5; chebi:58349), C21H25N7O17P3, charge -3, SMILES NC(=O)C1=CC=C[N+]([C@@H]2O[C@H](COP(=O)([O-])OP(=O)([O-])OC[C@H]3O[C@@H](N4C=NC5=C4N=CN=C5N)[C@H](OP(=O)([O-])[O-])[C@@H]3O)[C@@H](O)[C@H]2O)=C1
- H2O (WATER; mnx:WATER), H2O, charge 0, SMILES [H]O[H]

The same reaction in each source database:
- ModelSEED: 2 H2O + NADP + Salutaridine = NADPH + O2 + H+ + (R)-Reticuline
- ModelSEED: NADPH + O2 + H+ + (R)-Reticuline = 2 H2O + NADP + Salutaridine

Names: (R)-reticuline, NADPH:oxygen oxidoreductase (C-C phenol-coupling); (R)-reticuline oxidase (C-C phenol-coupling); (R)-reticuline,NADPH:oxygen oxidoreductase (C-C phenol-coupling); R04696; salutaridine synthase; 1.1.3.35-RXN.v
EC numbers: 1.14.21.4 (Transferred entry: 1.14.19.67)
Source identifiers: ModelSEED rxn03212, ModelSEED rxn16897
MetaNetX MNXR148910
